AGTR1: innate immunity interactions
Curated in InnateDB. Organism: Homo sapiens.

- GPRASP1 physically associates with AGTR1 (physical association). pull down, PMID 15452121
- GRK5 phosphorylates AGTR1 (phosphorylation reaction; AGTR1 as enzyme target, GRK5 as enzyme). protein kinase assay, epithelial cell, embryonic kidney cell line, PMID 8662816